NMRK1 (Homo sapiens): relations recorded in HumanCyc
These relations were computed from reaction records, so a cited paper may support only one of the underlying steps.

NMRK1 catalyses a step that follows the step catalysed by NQO2 [PMID 15137942].